Complex: MIB subcomplex (MTX2, MTX3, SAMM50), mitochondrial
Species: Homo sapiens
Database: CORUM
Description: The SAMM50/MTX2/MTX3 MIB subcomplex is sufficient to recruit the MICOS complex to form the MIB centerpiece structure (PMID:26477565). SAM50 is a critical stabilizing protein of the MIB complex responsible for protein transport, assembly of respiratory chain complexes and regulation of cristae integrity (PMID:34385433).
Synonyms: mitochondrial intermembrane space bridging subcomplex
Functions: SAM complex; mitochondrion; protein targeting to mitochondrion; mitochondrial transport; cristae formation; mitochondrial crista junction
Cell line: human skin fibroblasts
Purification: mass spectrometry studies of complexes
Reference: PMID 26477565

Subunits (3):
- MTX3 (metaxin 3): Metaxin-3
- MTX2 (metaxin 2): Metaxin-2
- SAMM50 (SAMM50 sorting and assembly machinery component): Sorting and assembly machinery component 50 homolog
